Candidate Homo sapiens genes, from OCR of the figure and alias matching: TNF, MMP3, INHA, INHBA, INHBB, APOE, ABCA1, HSD11B1, ALB, APOA1, APOA2, CLU, APP, SUCLA2

Caption: Demyelination and remyelination processes in aging, AD, and stroke. In aging and AD, vascular factors, microglial/astrocytic inflammatory factors, and β‐amyloid (Aβ) harms myelin integrity and OLs. Metabolism dysfunction involving fatty acids and cholesterol aggravate myelin breakdown. Epigenetic changes and absence of exogenous pro‐differentiation signals irreversibly burdens OPC proliferation/differentiation. Cholesterol limits microglia's clearance of myelin debris, which inhibits remyelination. In ischemic stroke, TIMP‐3 in astrocytes, and TNF‐α and MMP‐3 in microglia are induced, which increases caspase‐3 dependent OLs death and worsens demyelination injury. Microglia and infiltrating macrophages are activated to clear damaged myelin debris and dead neurons. Astrocytes also participate in the removal of dead cells and myelin debris through the ABCA1 pathway. Many molecular mechanisms are involved in remyelination after stroke. Reactive astrocytes secrete inhibin A and inhibit the expression of Matrilin‐2 in OPCs, which is not conducive to OPC differentiation and remyelination. NgR1 signaling is not conducive to the transformation of OPC into OLs. The cholesterol synthesis‐related ABCA1/ApoE/HDL signaling pathway promotes the migration of OPCs and the maturation of OLs after stroke. Interleukin‐4/PPARγ signal axis promotes OPC differentiation and maturation
Paper: Demyelinating processes in aging and stroke in the central nervous system and the prospect of treatment strategy. Di Chen, et al. CNS Neurosci Ther. 2020 Dec;26(12):1219-1229. PMC7702227, F1
Pathway figure: Demyelination and remyelination processes in aging, AD, and stroke
